SIRT7 (Homo sapiens): relations recorded in PhosphoSitePlus

SIRT7 has its phosphorylation controlled by ATR [PMID 33495326]; PRKAA1 [PMID 27511885, 28582407].